Organism: Escherichia coli K-12 MG1655
EC: 1.1.1.58
General function: Involved in oxidation-reduction process
Specific function: D-altronate + NAD(+) = D-tagaturonate + NADH

## Pathways
hexuronide and hexuronate degradation (PW000834)

## Reactions
D-Altronate + NAD => D-tagaturonate + NADH (PMID 22102590)
D-tagaturonate + NADH + Hydrogen ion + D-Tagaturonate => NAD + D-altronate
NAD + D-Altronate <=> Hydrogen ion + NADH + D-tagaturonate

## Metabolites
D-altronate; 5-Keto-D-gluconate; D-Altronate; D-Tagaturonate; Hydrogen ion; NAD; NADH

## Gene Ontology
Function: binding; catalytic activity; coenzyme binding; cofactor binding; oxidoreductase activity
Process: metabolic process; oxidation reduction

## References
PMID 9097039, PMID 3525742, PMID 9278503, PMID 16738553, PMID 16397293

Protein: Altronate oxidoreductase (uxaB, b1521, UniProt P0A6L7); also called Tagaturonate dehydrogenase, Tagaturonate reductase